Organism: Methylibium petroleiphilum (strain ATCC BAA-1232 / LMG 22953 / PM1)

Sub-pathway: (R)-pantoate from 3-methyl-2-oxobutanoate
Step 1 of 2: 3-methyl-2-oxobutanoate hydroxymethyltransferase 1, gene panB1 (Mpe_A0783), UniProt A2SDV6, EC 2.1.2.11
  (6R)-5,10-methylene-5,6,7,8-tetrahydrofolate + 3-methyl-2-oxobutanoate + H2O = 2-dehydropantoate + (6S)-5,6,7,8-tetrahydrofolate [RHEA:11824]
  Cofactors: Mg(2+)
  Location: Cytoplasm
  Function: Catalyzes the reversible reaction in which hydroxymethyl group from 5,10-methylenetetrahydrofolate is transferred onto alpha-ketoisovalerate to form ketopantoate.
  Evidence for the pathway: by sequence model
Step 1 of 2: 3-methyl-2-oxobutanoate hydroxymethyltransferase 2, gene panB2 (Mpe_A1156), UniProt A2SEX8, EC 2.1.2.11
  (6R)-5,10-methylene-5,6,7,8-tetrahydrofolate + 3-methyl-2-oxobutanoate + H2O = 2-dehydropantoate + (6S)-5,6,7,8-tetrahydrofolate [RHEA:11824]
  Cofactors: Mg(2+)
  Location: Cytoplasm
  Function: Catalyzes the reversible reaction in which hydroxymethyl group from 5,10-methylenetetrahydrofolate is transferred onto alpha-ketoisovalerate to form ketopantoate.
  Evidence for the pathway: by sequence model

Sub-pathway: beta-alanine from L-aspartate
Step 1 of 1: Aspartate 1-decarboxylase, gene panD (Mpe_A3569), UniProt A2SLT3, EC 4.1.1.11
  L-aspartate + H(+) = beta-alanine + CO2 [RHEA:19497]
  Cofactors: pyruvate
  Location: Cytoplasm
  Function: Catalyzes the pyruvoyl-dependent decarboxylation of aspartate to produce beta-alanine.
  Evidence for the pathway: by sequence model

Sub-pathway: (R)-pantothenate from (R)-pantoate and beta-alanine
Step 1 of 1: Pantothenate synthetase, gene panC (Mpe_A1155), UniProt A2SEX7, EC 6.3.2.1
  (R)-pantoate + beta-alanine + ATP = (R)-pantothenate + AMP + diphosphate + H(+) [RHEA:10912]
  Location: Cytoplasm
  Function: Catalyzes the condensation of pantoate with beta-alanine in an ATP-dependent reaction via a pantoyl-adenylate intermediate.
  Evidence for the pathway: by sequence model

Pathway: (R)-pantothenate biosynthesis (cofactor biosynthesis) in Methylibium petroleiphilum (strain ATCC BAA-1232 / LMG 22953 / PM1).
